MNXR147506: phosphatidylethanolamine 2-acylhydrolase

Reaction: 1-Acyl-sn-glycero-3-phosphoethanolamine + Fatty acid = phosphatidylethanolamine + H2O
Not balanced or not checked.
EC numbers: 3.1.1.4 (phospholipase A2)

The same reaction in each source database:
- KEGG R02053 (phosphatidylethanolamine 2-acylhydrolase): Phosphatidylethanolamine + H2O <=> 1-Acyl-sn-glycero-3-phosphoethanolamine + Fatty acid
